Curated chemical-gene interactions, Comparative Toxicogenomics Database
Organism: Rattus norvegicus

The compound results in increased expression of mRNA:
- Agrp, Npy, Pmch (PMID 10683841)
- Galr1 (PMID 9858361)

The compound results in increased activity of protein:
- Casp3 (PMID 10506188)

The compound results in increased expression of protein:
- Ctsd (PMID 20026095)

The compound results in decreased secretion of protein:
- Lep (PMID 10780946)

Interactions in context:
- ABRA mutant form results in increased uptake of the compound (PMID 21393865)
- CCG 1423 promotes the reaction [ABRA mutant form promotes the reaction [INS1 protein results in increased uptake of the compound]] (PMID 21393865)
- CCG 1423 promotes the reaction [ABRA mutant form results in increased uptake of the compound] (PMID 21393865)
- CCG 1423 promotes the reaction [INS1 protein promotes the reaction [ABRA mutant form results in increased uptake of the compound]] (PMID 21393865)
- INS1 protein promotes the reaction [ABRA mutant form results in increased uptake of the compound] (PMID 21393865)
- Corticosterone inhibits the reaction [the compound results in increased activity of CASP3 protein] (PMID 15755911)
- GPX4 protein inhibits the reaction [the compound results in increased activity of CASP3 protein] (PMID 10506188)
- 4-phenylbutyric acid inhibits the reaction [Glucosamine inhibits the reaction [INS1 results in increased uptake of the compound]] (PMID 20165829)
- CCG 1423 promotes the reaction [INS1 protein results in increased uptake of the compound] (PMID 21393865)
- Diethylhexyl Phthalate inhibits the reaction [INS1 protein results in increased uptake of the compound] (PMID 28526321)
- Glucosamine inhibits the reaction [INS1 protein results in increased uptake of the compound] (PMID 9453242)
- Glucosamine inhibits the reaction [INS1 results in increased uptake of the compound] (PMID 20165829)
- Glucose inhibits the reaction [INS1 protein results in increased uptake of the compound] (PMID 9453242)
- glyceryl 2-arachidonate promotes the reaction [INS1 protein results in increased uptake of the compound] (PMID 31408376)
- INS1 protein promotes the reaction [CCG 1423 results in increased uptake of the compound] (PMID 21393865)
- INS1 protein results in increased uptake of the compound (PMID 1847587, 20206685, 21393865)
- INS1 results in increased uptake of the compound (PMID 20165829)
- mono-(2-ethylhexyl)phthalate inhibits the reaction [INS1 protein results in increased uptake of the compound] (PMID 28526321)
- N-(3-methoxyphenyl)-4-chlorocinnamanilide inhibits the reaction [glyceryl 2-arachidonate promotes the reaction [INS1 protein results in increased uptake of the compound]] (PMID 31408376)
- oxophenylarsine inhibits the reaction [INS1 protein results in increased uptake of the compound] (PMID 1847587)
- Palmitic Acid inhibits the reaction [INS1 protein results in increased uptake of the compound] (PMID 22713545)
- Quercetin inhibits the reaction [Palmitic Acid inhibits the reaction [INS1 protein results in increased uptake of the compound]] (PMID 22713545)
- Quercetin inhibits the reaction [TNF protein inhibits the reaction [INS1 protein results in increased uptake of the compound]] (PMID 22713545)
- Quercetin promotes the reaction [INS1 protein results in increased uptake of the compound] (PMID 22713545)
- Raffinose promotes the reaction [INS1 protein results in increased uptake of the compound] (PMID 29458019)
- SLC2A4 promotes the reaction [INS1 protein results in increased uptake of the compound] (PMID 20206685)
- TNF protein inhibits the reaction [INS1 protein results in increased uptake of the compound] (PMID 22713545)
- ursodoxicoltaurine inhibits the reaction [Glucosamine inhibits the reaction [INS1 results in increased uptake of the compound]] (PMID 20165829)
- [the compound results in decreased abundance of Adenosine Triphosphate] which results in decreased secretion of LEP protein (PMID 10780946)
- MAPK3 protein affects the reaction [AICA ribonucleotide results in increased uptake of the compound] (PMID 11978788)
- the compound inhibits the reaction [Cyclic AMP results in increased activity of OAT protein] (PMID 2827574)
- RAF1 protein affects the reaction [AICA ribonucleotide results in increased uptake of the compound] (PMID 11978788)
- [Indinavir results in decreased activity of SLC2A4 protein] inhibits the reaction [Resveratrol results in increased uptake of the compound] (PMID 18601907)
- SLC2A4 protein promotes the reaction [Resveratrol results in increased uptake of the compound] (PMID 18601907)
- SLC2A8 protein results in increased uptake of the compound (PMID 23396969)

Effects on cell and tissue processes:
- the compound inhibits the reaction [Dexamethasone results in increased apoptotic DNA fragmentation], in Thymus Gland (PMID 9466323)
- the compound results in increased apoptotic process, in Fibroblasts, Cell Line (PMID 10506188)
- [Pyruvic Acid co-treated with the compound] promotes the reaction [15-deoxyprostaglandin J2 results in decreased ATP biosynthetic process], in Kidney Tubules, Proximal, Cells, Cultured (PMID 20307494)
- the compound inhibits the reaction [Paraquat results in increased cell death], in Dopaminergic Neurons, Cell Line, Transformed (PMID 27324791)
- 2-(2-amino-3-methoxyphenyl)-4H-1-benzopyran-4-one inhibits the reaction [[isoquercitrin affects glucose import] which results in increased uptake of the compound], in Muscle, Skeletal (PMID 32692981)
- 2-iodohexadecanal inhibits the reaction [[TSHB protein affects glucose import] which results in increased uptake of the compound], in Thyroid Gland, Cell Line (PMID 27568464)
- Colchicine inhibits the reaction [[isoquercitrin affects glucose import] which results in increased uptake of the compound], in Muscle, Skeletal (PMID 32692981)
- Cycloheximide inhibits the reaction [[isoquercitrin affects glucose import] which results in increased uptake of the compound], in Muscle, Skeletal (PMID 32692981)
- [isoquercitrin affects glucose import] which results in increased uptake of the compound, in Muscle, Skeletal (PMID 32692981)
- [Paraquat affects glucose import] which results in decreased import of the compound, in Hippocampus (PMID 34048864)
- Potassium Iodide inhibits the reaction [[TSHB protein affects glucose import] which results in increased uptake of the compound], in Thyroid Gland, Cell Line (PMID 27568464)
- SB 239063 inhibits the reaction [[isoquercitrin affects glucose import] which results in increased uptake of the compound], in Muscle, Skeletal (PMID 32692981)
- [TSHB protein affects glucose import] which results in increased uptake of the compound, in Thyroid Gland, Cell Line (PMID 27568464)
- Wortmannin inhibits the reaction [[isoquercitrin affects glucose import] which results in increased uptake of the compound], in Muscle, Skeletal (PMID 32692981)
- 4-hydroxyisoleucine inhibits the reaction [Palmitic Acid inhibits the reaction [[INS protein results in increased glucose import in response to insulin stimulus] which results in increased uptake of the compound]], in Muscle Fibers, Skeletal, Cell Line (PMID 25109277)
- Palmitic Acid inhibits the reaction [[INS protein results in increased glucose import in response to insulin stimulus] which results in increased uptake of the compound], in Muscle Fibers, Skeletal, Cell Line (PMID 25109277)
- the compound inhibits the reaction [Deferoxamine results in increased histamine secretion mediated by immunoglobulin], in Peritoneum, Mast Cells (PMID 6188682)
- [[Nitrogen co-treated with the compound] results in increased response to ischemia] which results in increased positive regulation of cytolysis, in Myocardium, Fibroblasts (PMID 33127435)
- TGFB1 protein inhibits the reaction [[[Nitrogen co-treated with the compound] results in increased response to ischemia] which results in increased positive regulation of cytolysis], in Myocardium, Fibroblasts (PMID 33127435)
- 2-chloro-5-nitrobenzanilide inhibits the reaction [[gypenoside LXXV results in increased positive regulation of glucose import] which results in increased uptake of the compound], in Cerebral Cortex, Neurons, Cells, Cultured (PMID 35192202)
- [4-hydroxyisoleucine results in increased positive regulation of glucose import] which results in increased uptake of the compound, in Muscle Fibers, Skeletal (PMID 25454462)
- [4-hydroxyisoleucine results in increased positive regulation of glucose import] which results in increased uptake of the compound, in Muscle Fibers, Skeletal, Cell Line (PMID 22610671)
- [gypenoside LXXV results in increased positive regulation of glucose import] which results in increased uptake of the compound, in Cerebral Cortex, Neurons, Cells, Cultured (PMID 35192202)
- KCNJ8 protein mutant form promotes the reaction [[Oligomycins co-treated with the compound] results in increased positive regulation of inward rectifier potassium channel activity], in COS Cells (PMID 28842488)
- KCNJ8 protein mutant form promotes the reaction [[[Oligomycins co-treated with the compound] results in increased positive regulation of inward rectifier potassium channel activity] which results in increased export of Rubidium], in COS Cells (PMID 28842488)
- [Oligomycins co-treated with the compound] results in increased positive regulation of inward rectifier potassium channel activity, in COS Cells (PMID 28842488)
- [[Oligomycins co-treated with the compound] results in increased positive regulation of inward rectifier potassium channel activity] which results in increased export of Rubidium, in COS Cells (PMID 28842488)
- [Nitrogen co-treated with the compound] results in increased response to ischemia, in Myocardium, Fibroblasts (PMID 33127435)
- [[Nitrogen co-treated with the compound] results in increased response to ischemia] which results in decreased expression of ACTA2 protein, in Myocardium, Fibroblasts (PMID 33127435)
- [[Nitrogen co-treated with the compound] results in increased response to ischemia] which results in increased expression of DDIT3 protein, in Myocardium, Fibroblasts (PMID 33127435)
- TGFB1 protein inhibits the reaction [[Nitrogen co-treated with the compound] results in increased response to ischemia], in Myocardium, Fibroblasts (PMID 33127435)
- TGFB1 protein inhibits the reaction [[[Nitrogen co-treated with the compound] results in increased response to ischemia] which results in increased expression of DDIT3 protein], in Myocardium, Fibroblasts (PMID 33127435)

Compound: Deoxyglucose (MeSH D003847)
